serotonin degradation

Source: MetaCyc pathway diagram

Processes:
1. O2 + serotonin + H2O => ammonium + 5-hydroxyindole acetaldehyde + hydrogen peroxide
   catalysed by: MAO-A [mitochondrial membrane part]; MAO-A
2. 5-hydroxyindole thiazolidine carboxylate + H+ + H2O => 5-hydroxyindole acetaldehyde + cys
3. 5-hydroxyindole acetaldehyde + H+ + NADH => NAD+ + 5-hydroxytryptophol
   catalysed by: alcohol dehydrogenase 2
4. PAPS + 5-hydroxytryptophol => 3',5'-ADP + H+ + 5-hydroxytryptophol sulfate
   catalysed by: ST1A2
5. UDP-α-D-glucuronate + 5-hydroxytryptophol => UDP + H+ + 5-hydroxytryptophol glucuronide
6. NAD+ + H2O + 5-hydroxyindole acetaldehyde => 2 H+ + NADH + 5-hydroxyindole acetate
   catalysed by: fatty aldehyde dehydrogenase [peroxisomal membrane]; ALDHI
7. PAPS + serotonin => H+ + 3',5'-ADP + serotonin O-sulfate
   catalysed by: M-PST

Identifier: PWY-6313
